DKK2 (dickkopf homolog 2 (Xenopus laevis))
Signalling relations curated in SPIKE. Organism: Homo sapiens.

- Member of: DKKs (family)